# hsa-miR-3928-3p

Organism: Homo sapiens
Source: miRTarBase
Content: experimentally tested microRNA to target interactions; genes are those of the organism named

Repressed targets with strong evidence (1):
- DICER1 (dicer 1, ribonuclease III): Luciferase reporter assay, qRT-PCR, Western blot; PMID 22922797

Weak evidence from CLASH, PMID 23622248 (4):
VPS37B, COL6A2, PTPRT, ISX

Weak evidence from HITS-CLIP, PMID 19536157 (5):
- ALDH1A3 (aldehyde dehydrogenase 1 family member A3)
- DFFB (DNA fragmentation factor subunit beta)
- FAM229B (family with sequence similarity 229 member B)
- TFDP2 (transcription factor Dp-2)
- WRN (WRN RecQ like helicase)

Weak evidence from HITS-CLIP, PMID 23313552 (3):
ARID5B MIER3 SFT2D3

Weak evidence from HITS-CLIP, PMID 23824327 (4):
ANKS6 CLDN1 DDR2 FMNL3

Weak evidence from PAR-CLIP, PMID 20371350 (5):
CRTAP, GRWD1, IFRD2, IGFBP5, LMNB1

Weak evidence from PAR-CLIP, PMID 21572407 (6):
- YWHAZ (tyrosine 3-monooxygenase/tryptophan 5-monooxygenase activation protein zeta)
- KMT2D (lysine methyltransferase 2D)
- GTPBP2 (GTP binding protein 2)
- RAB39B (RAB39B, member RAS oncogene family)
- ZNF146 (zinc finger protein 146)
- PIP5K1A (phosphatidylinositol-4-phosphate 5-kinase type 1 alpha)

Weak evidence from PAR-CLIP, PMID 22012620 (3):
- DNAJC10 (DnaJ heat shock protein family (Hsp40) member C10)
- H1-0 (H1.0 linker histone)
- NUP37 (nucleoporin 37)

Weak evidence from PAR-CLIP, PMID 22100165 (14):
MMP15, TCEANC, SYNCRIP, RRP8, ZMAT3, PDE3A, KLHL11, ZBTB4, CLIC4, MYPN, ASTN1, RASD2, UBL3, EMX1

Weak evidence from PAR-CLIP, PMID 23446348 (2):
HSP90B1, KLHL15

Weak evidence from PAR-CLIP, PMID 23592263 (49):
OXR1, RPL13A, PERP, ALDH9A1, CES2, NECAB3, STMN3, NKD2, PPM1H, FLCN, MAP2K7, VMA21, GRIN2A, STX16, SESN2, MCFD2, TIMM22, KREMEN1, SHISA6, ZNF460, ZNF507, KIF3A, HLA-DOA, GBA2, GNB2,
ZNF317, POU2F1, SACK1H, TSPAN1, SAMD4B, GATAD2B, AGTRAP, GPR156, TBC1D2B, GRB2, ZFYVE27, CCDC86, NDUFS1, ILRUN, CDK6, FOXL2, PALM2AKAP2, HLA-DRA, PSD4, NUFIP2, SYT7, DYNLL2, BAZ2A, ZNF3

Weak evidence from PAR-CLIP, PMID 24398324 (2):
NBPF11, ZCCHC3

Weak evidence from PAR-CLIP, PMID 26701625 (23):
RRAS, NFIC, KANK2, LIF, ZNF609, PXN, PLEKHM1, ALDH4A1, CFL1, HNRNPA0, GAN, CCDC9B, ELFN2, CLUH, NPLOC4, FKBP4, CLDN4, PPP1R9B, SLC25A22, SLC26A9, PTK7, GNB1, SRF

Weak evidence from PAR-CLIP, PMID 27292025 (2):
- ERGIC1 (endoplasmic reticulum-golgi intermediate compartment 1)
- STC2 (stanniocalcin 2)
